Relations of Homo sapiens DUSP4 in PhosphoSitePlus, through Pathway Commons

DUSP4 has its phosphorylation controlled by MAPK3 [PMID 22322096, 25204653].